MNXR115537: mitochondrial intermediate peptidase

Reaction: an MPP-processed mitochondrial protein (MNXM1096811) + H2O (WATER) = a fully-processed mitochondrial protein (MNXM21204) + an octapeptide (MNXM97911)
Not balanced or not checked.
Compounds:
- an MPP-processed mitochondrial protein (MNXM1096811; metacycM:MPP-processed-mitochonrial-proteins)
- H2O (WATER; mnx:WATER), H2O, charge 0, SMILES [H]O[H]
- a fully-processed mitochondrial protein (MNXM21204; metacycM:Processed-Mitochondrial-Proteins)
- an octapeptide (MNXM97911; metacycM:Octapeptides)
EC numbers: 3.4.24.59 (mitochondrial intermediate peptidase)

The same reaction in each source database:
- MetaCyc 3.4.24.59-RXN: an MPP-processed mitochondrial protein + H2O => an octapeptide + a fully-processed mitochondrial protein
